MNXR149012: S-adenosyl-L-methionine:cytochrome-c-L-lysine N6-methyltransferase

Reaction: S-adenosyl-L-homocysteine (MNXM1102167) + H(+) (MNXM1) + Protein N6,N6-dimethyl-L-lysine (MNXM4089) = S-adenosyl-L-methionine (MNXM1363767) + Protein N6-methyl-L-lysine (MNXM741639)
Mass and charge balanced.
Compounds:
- S-adenosyl-L-homocysteine (MNXM1102167; chebi:57856), C14H20N6O5S, charge 0, SMILES NC1=NC=NC2=C1N=CN2[C@@H]1O[C@H](CSCC[C@H]([NH3+])C(=O)[O-])[C@@H](O)[C@H]1O
- H(+) (MNXM1; mnx:PROTON), H, charge 1, SMILES [H+]
- Protein N6,N6-dimethyl-L-lysine (MNXM4089; chebi:8552), C9H17N3O2*2, charge 0, SMILES [*]NC(=O)[C@H](CCCCN(C)C)NC([*])=O
- S-adenosyl-L-methionine (MNXM1363767; chebi:59789), C15H23N6O5S, charge 1, SMILES C[S+](CC[C@H]([NH3+])C(=O)[O-])C[C@H]1O[C@@H](N2C=NC3=C2N=CN=C3N)[C@H](O)[C@@H]1O
- Protein N6-methyl-L-lysine (MNXM741639; keggC:C05544), C8H15N3O2*2, charge 0, SMILES [*]NC(=O)[C@H](CCCCNC)NC([*])=O
EC numbers: 2.1.1.354 ([histone H3]-lysine(4) N-trimethyltransferase); 2.1.1.355 ([histone H3]-lysine(9) N-trimethyltransferase); 2.1.1.59 ([cytochrome c]-lysine N-methyltransferase); 2.1.1.60 (calmodulin-lysine N-methyltransferase)

The same reaction in each source database:
- KEGG R04866 (S-adenosyl-L-methionine:cytochrome-c-L-lysine N6-methyltransferase): S-Adenosyl-L-methionine + Protein N6-methyl-L-lysine <=> S-Adenosyl-L-homocysteine + Protein N6,N6-dimethyl-L-lysine
